Metabolic pathways and metabolic engineering strategies for the production of 1,3-propanediol (1,3-PDO)
Production of C2–C4 diols from renewable bioresources: new metabolic pathways and metabolic engineering strategies. Ye Zhang, et al. Biotechnol Biofuels. 2017;10:299. PMC5727944, F3

Metabolic pathways and metabolic engineering strategies for the production of 1,3-propanediol (1,3-PDO). 1,3-PDO can be produced from glucose by glycerol-dependent pathway (route ①, illustrated by green colors) or by a non-natural homoserine-derived pathway (route ②, illustrated by yellow colors). To generate a 1,3-PDO hyperproducer via glycerol-dependent pathways, different byproduct synthetic pathways should be blocked as illustrated by red cross marks. ackA acetate kinase, aldA/aldB aldehyde dehydrogenases, edd 6-phosphogluconate dehydratase, galP galactose-proton symporter, glk glucose kinase, gdh K92V/T195S glutamate dehydrogenase with point mutation of K92V/T195S, gpd1 glycerol 3-phosphate dehydrogenase, gpp2 glycerol 3-phosphate phosphatase, gldA glycerol dehydrogenase, glpK glycerol kinase, mgsA methylglyoxal synthase, ndh NADH dehydrogenase II, pdc pyruvate decarboxylase, pta phosphate acetyltransferase, ptsHI components of phosphoenolpyruvate-dependent phosphotransferase system, yqhD/dhaT alcohol dehydrogenase

Candidate Homo sapiens genes, from OCR of the figure and alias matching: PDC, SPP2, CXCL1, GALP, UBR5
